5,5'-dehydrodivanillate degradation

Source: MetaCyc pathway diagram

Processes:
1. 5,5'-dehydrodivanillate + H+ + O2 + NADH => H2O + formaldehyde + NAD+ + 2,2',3-trihydroxy-3'-methoxy-5,5'-dicarboxybiphenyl
   catalysed by: LigX
2. O2 + 2,2',3-trihydroxy-3'-methoxy-5,5'-dicarboxybiphenyl => H+ + OH-DDVA meta-cleavage product
   catalysed by: LigZ
3. OH-DDVA meta-cleavage product + H2O => 5-carboxyvanillate + H+ + 4-carboxy-2-hydroxypenta-2,4-dienoate
   catalysed by: LigY
4. 5-carboxyvanillate + H+ => vanillate + CO2
   catalysed by: 5-carboxyvanillate decarboxylase; LigW (inhibited by 4-hydroxyisophthalate, isophthalate)

Identifier: PWY-6340
